RHEA:28258: cyanidin-3-O-glucoside 2''-O-glucuronosyltransferase

Enzyme classification: EC 2.4.1.254, cyanidin-3-O-glucoside 2''-O-glucuronosyltransferase
Equation: cyanidin 3-O-beta-D-glucoside + UDP-alpha-D-glucuronate = cyanidin 3-O-(2-O-beta-D-glucuronosyl)-beta-D-glucoside + UDP + H(+)
Left side:
- cyanidin 3-O-beta-D-glucoside [cyanidin 3-O-β-D-glucoside(1−)]: CHEBI:77857; formula C21H19O11, charge -1; SMILES [O-]c1cc([O-])c2cc(O[C@@H]3O[C@H](CO)[C@@H](O)[C@H](O)[C@H]3O)c(-c3ccc(O)c(O)c3)[o+]c2c1
- UDP-alpha-D-glucuronate [UDP-α-D-glucuronate(3−)]: CHEBI:58052; formula C15H19N2O18P2, charge -3; SMILES O=C([O-])[C@H]1O[C@H](OP(=O)([O-])OP(=O)([O-])OC[C@H]2O[C@@H](n3ccc(=O)[nH]c3=O)[C@H](O)[C@@H]2O)[C@H](O)[C@@H](O)[C@@H]1O
Right side:
- cyanidin 3-O-(2-O-beta-D-glucuronosyl)-beta-D-glucoside [cyanidin 3-O-(2-O-β-D-glucuronosyl)-β-D-glucoside(2−)]: CHEBI:77824; formula C27H26O17, charge -2; SMILES O=C([O-])[C@H]1O[C@@H](O[C@H]2[C@H](Oc3cc4c([O-])cc([O-])cc4[o+]c3-c3ccc(O)c(O)c3)O[C@H](CO)[C@@H](O)[C@@H]2O)[C@H](O)[C@@H](O)[C@@H]1O
- UDP [UDP(3−)]: CHEBI:58223; formula C9H11N2O12P2, charge -3; SMILES O=c1ccn([C@@H]2O[C@H](COP(=O)([O-])OP(=O)([O-])[O-])[C@@H](O)[C@H]2O)c(=O)[nH]1
- H(+) [hydron]: CHEBI:15378; formula H, charge 1; SMILES [H+]
Reaction SMILES (left to right): [O-]C1=CC([O-])=C2C=C(O[C@@H]3O[C@H](CO)[C@@H](O)[C@H](O)[C@H]3O)C(C3=CC=C(O)C(O)=C3)=[O+]C2=C1.O=C1C=CN([C@@H]2O[C@H](COP(=O)([O-])OP(=O)([O-])O[C@H]3O[C@H](C(=O)[O-])[C@@H](O)[C@H](O)[C@H]3O)[C@@H](O)[C@H]2O)C(=O)N1>>O=C([O-])[C@H]1O[C@@H](O[C@H]2[C@H](OC3=CC4=C([O-])C=C([O-])C=C4[O+]=C3C3=CC=C(O)C(O)=C3)O[C@H](CO)[C@@H](O)[C@@H]2O)[C@H](O)[C@@H](O)[C@@H]1O.O=C1C=CN([C@@H]2O[C@H](COP(=O)([O-])OP(=O)([O-])[O-])[C@@H](O)[C@H]2O)C(=O)N1.[H+]
Status: approved, chemically balanced.
Gene Ontology function: GO:0102160 cyanidin 3-O-glucoside 2-O-glucuronosyltransferase activity
Cross-references: MetaCyc RXN-11756; KEGG R09635
Specific form of: alcohol glucuronate acceptor + UDP-alpha-D-glucuronate = a beta-D-glucuronoside + UDP + H(+) (RHEA:63692)

Enzymes curated in Swiss-Prot (1 proteins, 1 organisms):
- Bellis perennis (English daisy): UGAT, Cyanidin-3-O-glucoside 2-O-glucuronosyltransferase (Q5NTH0; experimental; PMID:15509561)

Literature: PMID:15509561, PMID:18829982
